Pathway: NAD(+) biosynthesis
Organism: Clostridium acetobutylicum (strain ATCC 824 / DSM 792 / JCM 1419 / IAM 19013 / LMG 5710 / NBRC 13948 / NRRL B-527 / VKM B-1787 / 2291 / W)

Class: Cofactor biosynthesis

Sub-pathway: deamido-NAD(+) from nicotinate D-ribonucleotide
Step 1 of 1: Probable nicotinate-nucleotide adenylyltransferase, gene nadD (CA_C1262), UniProt Q97JL2, EC 2.7.7.18
  nicotinate beta-D-ribonucleotide + ATP + H(+) = deamido-NAD(+) + diphosphate [RHEA:22860]
  Evidence for the pathway: by sequence model

Sub-pathway: iminoaspartate from L-aspartate (oxidase route)
Step 1 of 1: L-aspartate oxidase, gene nadB (CA_C1024), UniProt Q97K95, EC 1.4.3.16
  L-aspartate + O2 => iminosuccinate + H2O2 [RHEA:25876]
  Cofactors: FAD
  Location: Cytoplasm
  Function: Catalyzes the oxidation of L-aspartate to iminoaspartate, the first step in the de novo biosynthesis of NAD(+).
  Evidence for the pathway: by similarity

Sub-pathway: quinolinate from iminoaspartate
Step 1 of 1: Quinolinate synthase, gene nadA (CA_C1025), UniProt Q97K94, EC 2.5.1.72
  iminosuccinate + dihydroxyacetone phosphate => quinolinate + phosphate + 2 H2O + H(+) [RHEA:25888]
  Cofactors: [4Fe-4S] cluster
  Location: Cytoplasm
  Function: Catalyzes the condensation of iminoaspartate with dihydroxyacetone phosphate to form quinolinate.
  Evidence for the pathway: by sequence model
